A drug

## Properties
* Formula: C28H32N4O5S. H2O
* Exact mass: 554.2199
* Mol weight: 554.66

## Efficacy
* Vasodilator, Endothelin receptor type A antagonist

## Targets
* EDNRA

## Pathways of the targets
* cGMP-PKG signaling pathway (hsa04022)
* Neuroactive ligand-receptor interaction (hsa04080)
* Vascular smooth muscle contraction (hsa04270)

## Class
* Cardiovascular agent
* DG01502  Endothelin receptor antagonist

The drug described above: Edonentan (USAN)
KEGG drug D03953
Also called: Edonentan monohydrate

## Classification
* Drug groups > Cardiovascular agent > DG01502  Endothelin receptor antagonist
* Target-based classification of drugs > G Protein-coupled receptors > Rhodopsin family > Endothelin > EDNRA

## Comment
* Treatment of heart failure

## Cross-references
* CAS: 264609-13-4
* PubChem: 47205940
* LigandBox: D03953
